Tetrahydrofolate interconversion in Streptococcus pneumoniae (strain Hungary19A-6)

Class: One-carbon metabolism

Member: Formate--tetrahydrofolate ligase, gene fhs (SPH_1344), UniProt B1IC26, EC 6.3.4.3
  (6S)-5,6,7,8-tetrahydrofolate + formate + ATP = (6R)-10-formyltetrahydrofolate + ADP + phosphate [RHEA:20221]
  Evidence for the pathway: by sequence model
Member: Serine hydroxymethyltransferase, gene glyA (SPH_1127), UniProt B1IBI3, EC 2.1.2.1
  (6R)-5,10-methylene-5,6,7,8-tetrahydrofolate + glycine + H2O = (6S)-5,6,7,8-tetrahydrofolate + L-serine [RHEA:15481]
  Cofactors: pyridoxal 5'-phosphate
  Location: Cytoplasm
  Function: Catalyzes the reversible interconversion of serine and glycine with tetrahydrofolate (THF) serving as the one-carbon carrier. This reaction serves as the major source of one-carbon groups required for the biosynthesis of purines, thymidylate, methionine, and other important biomolecules. Also exhibits THF-independent aldolase activity toward beta-hydroxyamino acids, producing glycine and aldehydes, via a retro-aldol mechanism.
  Evidence for the pathway: by sequence model
